succinate:FAD oxidoreductase
KEGG reaction R00408

Equation:
Succinate + FAD <=> FADH2 + Fumarate

Compounds:
* FAD (C00016, C27H33N9O15P2)
* Succinate (C00042, C4H6O4)
* Fumarate (C00122, C4H4O4)
* FADH2 (C01352, C27H35N9O15P2)

Substrate-product pairs:
* Succinate / Fumarate (RC00045)
* FAD / FADH2 (RC00126)

Cross-references:
* RHEA: 30346
